Top 25 mRNA-hub genes in delta analysis
Transcriptomic and functional pathway features were associated with survival after pathological complete response to neoadjuvant chemotherapy in breast cancer. Takashi Takeshita, et al. Am J Cancer Res. 2020;10(8):2555-2569. PMC7471342, F2

The top 25 mRNA-hub genes in delta analysis. (A) mRNA hub gene network and (B) Venn diagram. Category 1, we divided BC patients into two groups with clinical integrity, clinical concordance versus discordance. Clinical concordance was defined as a group of patients who were pCR/not relapsed and non-pCR/relapsed, according to NAC. On the other hand, clinical discordance was defined as a group of patients who were pCR/relapsed and non-pCR/not relapsed, according to NAC. Category 2, we divided NAC treated BC patients according to whether they relapsed in the group having pCR. Two microarray data sets GSE32603 and GSE87455 were downloaded from the GEO database. The data were processed by unpaired t-test (P<0.05, |log2FC| >0.17). Abbreviations: BC, breast cancer; pCR, pathological complete response; NAC, neoadjuvant chemotherapy; GEO, Gene Expression Omnibus.

Possible Homo sapiens genes, matched automatically to the figure's text: AGAP2, CRK, JAK2, CCR2, GAPDH, EEF2, FGA, TSG101, EEF1G, CRYAB, APP, CCT4, APOE, SNCA, HSP90AA1, HSPB1
